Thiabendazole
Cavia porcellus, Comparative Toxicogenomics Database, MeSH D013827

Interactions in context:
- Thiabendazole inhibits the reaction [Tetrachlorodibenzodioxin binds to AHR protein] (PMID 17431010)
